Enzyme: dichloroarcyriaflavin A synthase
EC 1.13.12.17
Class: Oxidoreductases > Acting on single donors with incorporation of molecular oxygen (oxygenases) > With incorporation of one atom of oxygen (internal monooxygenases or internal mixed-function oxidases)
Systematic name: dichlorochromopyrrolate,NADH:oxygen 2,5-oxidoreductase (dichloroarcyriaflavin A-forming)

Reaction:
* dichlorochromopyrrolate + 4 O2 + 4 NADH + 4 H+ = dichloroarcyriaflavin A + 2 CO2 + 6 H2O + 4 NAD+

Reactions in KEGG:
* 3,4-Bis(7-chloroindol-3-yl)pyrrole-2,5-dicarboxylate + 4 Oxygen + 4 NADH + 4 H+ <=> Dichloroarcyriaflavin A + 2 CO2 + 6 H2O + 4 NAD+ (R09567)

Substrates:
* dichlorochromopyrrolate; O2; NADH; H+

Products:
* dichloroarcyriaflavin A; CO2; H2O; NAD+

Pathways:
* Staurosporine biosynthesis (map00404)
* Metabolic pathways (map01100)
* Biosynthesis of secondary metabolites (map01110)

Comment:
* The conversion of dichlorochromopyrrolate to dichloroarcyriaflavin A is a complex process that involves two enzyme components. RebP is an NAD-dependent cytochrome P-450 oxygenase that performs an aryl-aryl bond formation yielding the six-ring indolocarbazole scaffold [1]. Along with RebC, a flavin-dependent hydroxylase, it also catalyses the oxidative decarboxylation of both carboxyl groups. The presence of RebC ensures that the only product is the rebeccamycin aglycone dichloroarcyriaflavin A [2]. The enzymes are similar, but not identical, to StaP and StaC, which are involved in the synthesis of staurosporine [3].

Orthologs:
* cytochrome P450 RebP (rebP, K19887)
* flavin-dependent monooxygenase RebC (rebC, K19886)

History:
* EC 1.13.12.17 created 2010

References:
* Makino M et al. Crystal structures and catalytic mechanism of cytochrome P450 StaP that produces the indolocarbazole skeleton. Proc Natl Acad Sci U S A 104:11591-6 (2007) PMID:17606921
* Howard-Jones AR and Walsh CT. Staurosporine and rebeccamycin aglycones are assembled by the oxidative action of StaP, StaC, and RebC on chromopyrrolic acid. J Am Chem Soc 128:12289-98 (2006) PMID:16967980
* Sanchez C et al. Combinatorial biosynthesis of antitumor indolocarbazole compounds. Proc Natl Acad Sci U S A 102:461-6 (2005) PMID:15625109
